Pathway figure: Tumor cells evade the immune system by reducing the recognition ability of NK cells
Paper: Mechanisms of tumor cell evasion from NK cell-mediated killing and advances in NK cell-based cancer immunotherapy. Rulin Zheng, et al. Pharm Sci Adv. 2026 Dec;4(NA). PMC12964005, F2
Possible Homo sapiens genes, matched automatically to the figure's text: SMAD4, SMAD3, SMAD2, HLA-E, EGFR, STAT3, TIGIT, PVR, NCR1, MYC, PRMT1
Possible Mus musculus genes, matched automatically to the figure's text: Smad4, Smad3, Smad2, Egfr, Stat3, Tigit, Pvr, Ncr1, Myc, Prmt1

Caption: Tumor cells evade the immune system by reducing the recognition ability of NK cells.Tumor cells evade the immune surveillance of NK cells by altering the levels of their ligand molecules through three pathways. First, tumor cells actively reduce their own immunogenicity through the immunoediting process, characterized by downregulation of activating receptor ligands (e.g., NKG2D/NCR1 ligands) and upregulation of inhibitory ligands (e.g., MHC-I, PD-L1), thereby reshaping their surface molecular characteristic. Second, tumor cells overexpress various inhibitory receptor ligands on their surface, including PD-L1, HLA-E, and CD155, etc. These molecules bind to inhibitory receptors (e.g., PD-1, NKG2A, TIGIT) on NK cells, and transmit negative regulatory signals to suppress the activation of NK cells. Finally, tumor cells release soluble ligand molecules (e.g., sMICA, sBAG6) through ADAMs/MMPs-mediated proteolytic cleavage or exosomal pathways. These soluble ligands act as “decoys” that competitively bind to activating receptors (e.g., NKG2D, NKp30) on NK cells, blocking recognition and activation signals. These synergistic mechanisms collectively disrupt the balance between activating and inhibitory signals in NK cells, ultimately enabling tumor cells to successfully evade immune surveillance
